Mangifera indica (Mango): A Promising Medicinal Plant for Breast Cancer Therapy and Understanding Its Potential Mechanisms of Action
Mangifera indica (Mango): A Promising Medicinal Plant for Breast Cancer Therapy and Understanding Its Potential Mechanisms of Action. Kah Min Yap, et al. Breast Cancer (Dove Med Press). 2021;13:471-503. PMC8448164, F6

Inhibition of Rac1/WAVE2 signalling pathway by mangiferin. Arp2/3, activating the actin-related protein 2/3; Cdc42, cell division control protein 42 homolog; GEF, guanine nucleotide exchange factor; Rac1, Ras-related C3 botulinum toxin substrate 1; WASP, Wiskott–Aldrich syndrome protein; WAVE, WASP-family verprolin-homologous protein.
